Organism: Bos taurus
Type: enzyme
EC: 2.3.2.23
General function: Involved in ATP binding
Specific function: Accepts ubiquitin from the E1 complex and catalyzes its covalent attachment to other proteins. In vitro catalyzes 'Lys-11'- and 'Lys-48'-, as well as 'Lys-63'-linked polyubiquitination. Participates in the regulation of transepithelial sodium transport in renal cells. May be involved in cell growth arrest.

Associated metabolites
L-Lysine; Sodium

Pathways
Protein modification; Protein ubiquitination; Ubiquitin–Proteasome Pathway (SMP0120929)

Protein: Ubiquitin-conjugating enzyme E2 E3 (gene UBE2E3, UniProt Q2T9X7, BMDBP00966)